Pathway figure: Schematic overview of triacylglycerol biosynthetic pathway in microalgae
Paper: Agrigenomics for Microalgal Biofuel Production: An Overview of Various Bioinformatics Resources and Recent Studies to Link OMICS to Bioenergy and Bioeconomy. Namrata Misra, et al. OMICS. 2013 Nov;17(11):537-549. PMC3814980, F3
